Organism: Bos taurus
Type: enzyme
General function: Involved in lysosphingolipid and lysophosphatidic acid
Specific function: G-protein coupled receptor for the bioactive lysosphingolipid sphingosine 1-phosphate (S1P) that seems to be coupled to the G(i) subclass of heteromeric G proteins. Signaling leads to the activation of RAC1, SRC, PTK2/FAK1 and MAP kinases. Plays an important role in cell migration, probably via its role in the reorganization of the actin cytoskeleton and the formation of lamellipodia in response to stimuli that increase the activity of the sphingosine kinase SPHK1. Required for normal chemotaxis toward sphingosine 1-phosphate. Required for normal embryonic heart development and normal cardiac morphogenesis. Plays an important role in the regulation of sprouting angiogenesis and vascular maturation. Inhibits sprouting angiogenesis to prevent excessive sprouting during blood vessel development. Required for normal egress of mature T-cells from the thymus into the blood stream and into peripheral lymphoid organs. Plays a role in the migration of osteoclast precursor cells, the regulation of bone mineralization and bone homeostasis. Plays a role in responses to oxidized 1-palmitoyl-2-arachidonoyl-sn-glycero-3-phosphocholine by pulmonary endothelial cells and in the protection against ventilator-induced lung injury (By similarity).

## Associated metabolites
Sphingosine; Sphingosine 1-phosphate

Protein: Sphingosine 1-phosphate receptor 1 (gene S1PR1, UniProt Q5E9P3, BMDBP02171)